Reaction: (9Z,12Z)-octadecadienoate + 1-octadecanoyl-sn-glycero-3-phosphoethanolamine = Phosphatidylethanolamine (18:0/18:2(9Z,12Z)) + H2O
Not balanced or not checked.
Compounds:
- (9Z,12Z)-octadecadienoate (MNXM1108069; chebi:30245), C18H31O2, charge -1, SMILES CCCCC/C=C\C/C=C\CCCCCCCC(=O)[O-]
- 1-octadecanoyl-sn-glycero-3-phosphoethanolamine (MNXM722840; chebi:75036), C23H48NO7P, charge 0, SMILES CCCCCCCCCCCCCCCCCC(=O)OC[C@@H](O)COP(=O)([O-])OCC[NH3+]
- Phosphatidylethanolamine (18:0/18:2(9Z,12Z)) (MNXM146443; biggM:pe1801829Z12Z)
- H2O (WATER; mnx:WATER), H2O, charge 0, SMILES [H]O[H]

The same reaction in each source database:
- BiGG: H+ + Linoleic acid (all cis C18:2) n-6 + 1-Acyl-sn-glycero-3-phosphoethanolamine (n-C18:0) = H2O H2O + Phosphatidylethanolamine (18:0/18:2(9Z,12Z))

Names: Phospholipase A2 (18:0/18:2(9Z,12Z))

Source identifiers: BiGG PLPSA21801829Z12Z
MetaNetX MNXR143299
